MTTL (cpd00324) in ModelSEED biochemistry

formula CH4S, charge 0, mass 48.0; SMILES CS; InChIKey LSDPWZHWYPCBBB-UHFFFAOYSA-N

Synonyms: Methanethiol; Methylmercaptan; mercaptomethane; methanethiol; methyl sulfhydrate; methyl thiol; methyl-mercaptan; methyl-thiol

KEGG C00409; MetaCyc CPD-7671; ChEBI 16007; BiGG ch4s

Formed in:
- H2O + L-Methionine <=> NH3 + 2-Oxobutyrate + MTTL (rxn00456, EC 4.4.1.11)
- MTTL [outside] <=> MTTL [inside] (rxn10470)
- Methyl sulfide + CoM <=> MTTL + Methyl CoM (rxn10574)
- 3 NADPH + 4 H+ + methanesulfonate => 3 H2O + 3 NADP + MTTL (rxn12780, EC 1.8.2.2)
- L-Methionine <=> MTTL + 2-Aminobut-2-enoate (rxn14359, EC 4.4.1.11)
- NADH + O2 + H+ + Methyl sulfide => H2O + NAD + Formaldehyde + MTTL (rxn16628, EC 1.14.13.131)
- 4-methylthio 2-oxobutyrate + Hydrogen oxide => 2 CO2 + MTTL + Ethylene (rxn22982)
- 2 H2O + methylthioacryloyl-CoA => CoA + CO2 + Acetaldehyde + MTTL (rxn23011, EC 3.1.2.-, 4.2.1.155)
- H+ + Methyl sulfide + MtsB-Proteins <=> MTTL + Methylated-MtsB-Proteins (rxn24637, EC 2.1.1.251)
- H+ + H2S => MTTL + CoM (rxn41672)
- 3-hydroxy-3-(methylsulfanyl)propanoyl-CoA <=> MTTL + 3-Oxopropionyl-CoA (rxn41833)
- H+ + Methyl sulfide + MtsB-Proteins <=> MTTL (rxn43179)
- Donor-H2 + 1-(methylsulfanyl)xylulose 5-phosphate <=> MTTL + 1-deoxy-D-xylulose5-phosphate + Acceptor (rxn47044)
- L-Methionine <=> MTTL + 2-aminobut-2-enoate (rxn49640)
- 2 H+ + Donor-H2 + S-(methylsulfanyl)glutathione <=> GSH + MTTL + Sulfur-Acceptors (rxn54218)
- 2 H+ + Donor-H2 + 1-(methylsulfanyl)xylulose 5-phosphate <=> MTTL + 1-deoxy-D-xylulose5-phosphate + Sulfur-Acceptors (rxn54219)
- Donor-H2 + tyriverdin <=> 2 MTTL + 6,6'-Dibromoindigo + Acceptor (rxn57727)
- 2 H+ + 2-methylmercaptoethanol + 2 Reduced-ferredoxins <=> H2O + MTTL + Ethylene + 2 Oxidized-ferredoxins (rxn58632)
- H+ + Methyl sulfide + Demethylated-methyl-acceptors <=> MTTL + Methylated-methyl-acceptors (rxn59675)
Consumed in:
- MTTL + O-Acetyl-L-homoserine => Acetate + L-Methionine + H+ (rxn00453, EC 2.5.1.49, 4.2.99.10)
- H2O + O2 + MTTL => H2O2 + Formaldehyde + H+ + H2S (rxn01350, EC 1.8.3.4)
- MTTL + O-Succinyl-L-homoserine => Succinate + L-Methionine + H+ (rxn09948, EC 4.2.99.9)
- MTTL + CoM <=> H+ + H2S + Methyl CoM (rxn16843, EC 2.1.1.251)
- MTTL + MtsB-Proteins <=> H2S + Methylated-MtsB-Proteins (rxn24639, EC 2.1.1.251)
- MTTL + Corrinoid <=> H2S + Methylcorrinoid (rxn39963)
- S-Adenosyl-L-methionine + MTTL <=> S-Adenosyl-homocysteine + H+ + Methyl sulfide (rxn44002, EC 2.1.1.334)
- MTTL + MtsB-Proteins <=> H2S (rxn45128)
- MTTL + Co(I)-[methylated-thiol-specific corrinoid protein] <=> H2S + methyl-Co(III)-[methylated-thiol-specific corrinoid protein] (rxn52416)
- NAD + 2 MTTL <=> NADH + H+ + Methyl disulfide (rxn54601)
- MTTL => GSH + S-(methylsulfanyl)glutathione (rxn58965)